# Kv3.2
Class: voltage-gated ion channel
Family: Voltage-gated potassium channels (Kv)
Genes: human KCNC2; mouse Kcnc2; rat Kcnc2

Ligands:
- Approved drug: fampridine (channel blocker, non-selective; pIC50 4.6; rat; PMID 11790809)
- Approved drug: verapamil (channel blocker; pEC50 4.9; rat; PMID 10670415)
- ShK Toxin (channel blocker; pIC50 9.5; human; PMID 15709110)
- tetraethylammonium (channel blocker, non-selective; pIC50 4.2; rat; PMID 11790809)